MNXR206844: reaction in the MetaNetX namespace

Reaction: 2 H(+) + succinate + (2S,6S)-2,6-diaminopimelate = N-Succinyl-L,L-2,6-diaminopimelate + H2O
Mass and charge balanced.
Compounds:
- H(+) (MNXM1; mnx:PROTON), H, charge 1, SMILES [H+]
- succinate (MNXM25; chebi:30031), C4H4O4, charge -2, SMILES O=C([O-])CCC(=O)[O-]
- (2S,6S)-2,6-diaminopimelate (MNXM644; chebi:57609), C7H14N2O4, charge 0, SMILES [NH3+][C@@H](CCC[C@H]([NH3+])C(=O)[O-])C(=O)[O-]
- N-Succinyl-L,L-2,6-diaminopimelate (MNXM729178; chebi:165894), C11H18N2O7, charge 0, SMILES NC(CCC[C@H](NC(=O)CCC(=O)O)C(=O)O)C(=O)O
- H2O (WATER; mnx:WATER), H2O, charge 0, SMILES [H]O[H]

The same reaction in each source database:
- VMH SDPDS: Water + N-Succinyl-LL-2,6-diaminoheptanedioate => LL-2,6-Diaminoheptanedioate + Succinate
